nitryl chloride (Homo sapiens): relations recorded in Recon X
These relations were computed from reaction records, so a cited paper may support only one of the underlying steps.

nitryl chloride is produced from hypochlorous acid [PMID 8702599, 8702710, 8790368, 8798498, 8823292, 9450756 and 4 more]; nitrite [PMID 8702599, 8702710, 8790368, 8798498, 8823292, 9450756 and 4 more].
nitryl chloride is used to produce hypochlorous acid [PMID 9450756]; nitrite [PMID 9450756].